MNXR155180: Peroxynitrite Diffusion, Cytosol

Reaction: peroxynitrite (MNXM6378) [side 1] = peroxynitrite (MNXM6378) [side 2]
Mass and charge balanced. Transport between compartments.
Compounds:
- peroxynitrite (MNXM6378; chebi:25941), NO3, charge -1, SMILES O=NO[O-]

The same reaction in each source database:
- BiGG CE5643te (Peroxynitrite Diffusion, Cytosol): Peroxynitrite [extracellular] = Peroxynitrite [cytosol]
- BiGG EX_CE5643_e (Exchange of Peroxynitrite): Peroxynitrite [model boundary] = Peroxynitrite [extracellular]
- VMH CE5643te: peroxynitrite [cytosol] => peroxynitrite [extracellular]
